(+)-alpha-santalene synthase [(2Z,6Z)-farnesyl diphosphate cyclizing]
EC 4.2.3.50
Class: Lyases > Carbon-oxygen lyases > Acting on phosphates
Systematic name: (2Z,6Z)-farnesyl diphosphate lyase [cyclizing; (+)-alpha-santalene-forming]
Also called: SBS (ambiguous)

## Reaction
- (2Z,6Z)-farnesyl diphosphate = (+)-alpha-santalene + diphosphate

## Reactions in KEGG
- 2-cis,6-cis-Farnesyl diphosphate <=> (+)-alpha-Santalene + Diphosphate (R09608)

## Substrates
- (2Z,6Z)-farnesyl diphosphate

## Products
- (+)-alpha-santalene; diphosphate

## Pathways
- Sesquiterpenoid and triterpenoid biosynthesis (map00909)

## Comment
- The enzyme synthesizes a mixture of sesquiterpenoids from (2Z,6Z)-farnesyl diphosphate. Following dephosphorylation of (2Z,6Z)-farnesyl diphosphate, the (2Z,6Z)-farnesyl carbocation is converted to either the (6R)- or the (6S)-bisabolyl cations depending on the stereochemistry of the 6,1 closure. The (6R)-bisabolyl cation will then lead to the formation of (+)-alpha-santalene (EC 4.2.3.50), while the (6S)-bisabolyl cation will give rise to (+)-endo-beta-bergamotene (see EC 4.2.3.53) as well as (-)-endo-alpha-bergamotene (see EC 4.2.3.54). Small amounts of (-)-epi-beta-santalene are also formed from the (6R)-bisabolyl cation and small amounts of (-)-exo-alpha-bergamotene are formed from the (6S)-bisabolyl cation [1].

## Orthologs
- santalene and bergamotene synthase (SBS, K15798)

## History
- EC 4.2.3.50 created 2010

## References
- Sallaud C et al. A novel pathway for sesquiterpene biosynthesis from Z,Z-farnesyl pyrophosphate in the wild tomato Solanum habrochaites. Plant Cell 21:301-17 (2009) PMID:19155349
